YCX1 (SGD:S000002365)
GO-CAM causal activity model. Organism: Saccharomyces cerevisiae S288C.

Annotated activities:
- YCX1 has no recorded molecular function [no data found: GO_REF:0000015]
Other statements:
- YCX1 (located in fungal-type vacuole membrane) [high throughput direct assay: PMID 26928762]